Ketoisovalerate oxidoreductase

Functional roles, each with the reactions it catalyses.

Acetyl-coenzyme A synthetase (EC 6.2.1.1)
  rxn00175: ATP + CoA + Acetate <=> PPi + AMP + Acetyl-CoA
  rxn00669: ATP + CoA + Propionate <=> ADP + Phosphate + Propionyl-CoA
  rxn00675: CoA + Propionyladenylate => AMP + H+ + Propionyl-CoA
  rxn00986: PPi + Propionyladenylate => ATP + H+ + Propionate
Hydroxymethylglutaryl-CoA synthase (EC 2.3.3.10)
  rxn01454: H2O + Acetyl-CoA + Acetoacetyl-CoA => CoA + H+ + HMG-CoA
Pyruvate:ferredoxin oxidoreductase, gamma subunit (EC 1.2.7.1)
  rxn05938: CO2 + Acetyl-CoA + H+ + Reducedferredoxin <=> CoA + Pyruvate + Oxidizedferredoxin

Class: Amino Acids and Derivatives > Branched-chain amino acids